Pathway figure: MicroRNA and Transcription Factor Mediated Regulatory Network Analysis Reveals Critical Regulators and Regulatory Modules in Myocardial Infarction
Paper: MicroRNA and Transcription Factor Mediated Regulatory Network Analysis Reveals Critical Regulators and Regulatory Modules in Myocardial Infarction. Guangde Zhang, et al. PLoS One. 2015;10(8):e0135339. PMC4530868, Fig 4
Possible Homo sapiens genes, matched automatically to the figure's text: TRADD, COL4A1, TRAF2, TRAF5, MMP2, TIMP3, PTEN, RELA, FASLG, STAT3, SP1, VEGFA

Caption: After MI, the expression of TNF-α, IL-6 and TGF-β increased and activated several biological pathways, including JAK and PI3K/AKT pathways. These signal transductions activated several TFs, such as NFκB, STAT3 and SP1, to promote the transcription of miRNAs (e.g. mir-21) and genes (e.g. TIMP3, VEGFA, FASLG and COL4A1). miR-21-5p, the miR-29 family and SP1 co-regulated the process of cardiac fibrosis, apoptosis and angiogenesis through several cascades.
